iEC1344_C: Histidine metabolism
Organism: Escherichia coli C
10 reactions and 9 genes.
The model file names no subsystems; reactions are grouped by the subsystem or pathway that their identifiers have in BiGG, VMH, KEGG or MetaCyc, so a group may be only a fragment of its pathway.

- ATP + Alpha-D-Ribose 5-phosphate ⇌ AMP + H+ + 5-Phospho-alpha-D-ribose 1-diphosphate in the cytosol. Phosphoribosylpyrophosphate synthetase (EC 2.7.6.1), encoded by Prs. MetaNetX MNXR103215.
- ATP + 5-Phospho-alpha-D-ribose 1-diphosphate → Diphosphate + 1-(5-Phosphoribosyl)-ATP in the cytosol. ATP phosphoribosyltransferase (EC 2.4.2.17), encoded by HisG. Rhea 18476, 18475; KEGG R01071; MetaNetX MNXR96132.
- H2O + 1-(5-Phosphoribosyl)-ATP → H+ + Diphosphate + 1-(5-Phosphoribosyl)-AMP in the cytosol. Phosphoribosyl-ATP pyrophosphatase (EC 3.6.1.31), encoded by HisI. Rhea 22829, 22828; KEGG R04035; MetaNetX MNXR103155.
- H2O + 1-(5-Phosphoribosyl)-AMP → 1-(5-Phosphoribosyl)-5-[(5-phosphoribosylamino)methylideneamino]imidazole-4-carboxamide in the cytosol. Phosphoribosyl-AMP cyclohydrolase (EC 3.5.4.19), encoded by HisI. Rhea 20049, 20050; KEGG R04037; MetaNetX MNXR103154.
- 1-(5-Phosphoribosyl)-5-[(5-phosphoribosylamino)methylideneamino]imidazole-4-carboxamide ⇌ 5-[(5-phospho-1-deoxyribulos-1-ylamino)methylideneamino]-1-(5-phosphoribosyl)imidazole-4-carboxamide in the cytosol. 1-(5-phosphoribosyl)-5-[(5-phosphoribosylamino)methylideneamino)imidazole-4-carboxamide isomerase (EC 5.3.1.16), encoded by HisA. Rhea 15471, 15472; KEGG R04640; MetaNetX MNXR103169.
- L-Glutamine + 5-[(5-phospho-1-deoxyribulos-1-ylamino)methylideneamino]-1-(5-phosphoribosyl)imidazole-4-carboxamide → 5-Amino-1-(5-Phospho-D-ribosyl)imidazole-4-carboxamide + D-erythro-1-(Imidazol-4-yl)glycerol 3-phosphate + L-Glutamate + H+ in the cytosol. Imidazole-glycerol-3-phosphate synthase (EC 4.1.3.-, 2.4.2.-), encoded by HisH and HisF. Rhea 24796, 24794; KEGG R04558; MetaNetX MNXR100811.
- D-erythro-1-(Imidazol-4-yl)glycerol 3-phosphate → H2O + 3-(Imidazol-4-yl)-2-oxopropyl phosphate in the cytosol. Imidazoleglycerol-phosphate dehydratase (EC 4.2.1.19), encoded by HisB. Rhea 11041, 11043; KEGG R03457; MetaNetX MNXR100813.
- L-Glutamate + 3-(Imidazol-4-yl)-2-oxopropyl phosphate → 2-Oxoglutarate + L-Histidinol phosphate in the cytosol. Histidinol-phosphate transaminase (EC 2.6.1.9), encoded by HisC. Rhea 23747, 23745; KEGG R03243; MetaNetX MNXR95852.
- H2O + L-Histidinol phosphate → L-Histidinol + Phosphate in the cytosol. Histidinol-phosphatase (EC 3.1.3.15), encoded by HisB. Rhea 14466, 14467; KEGG R03013; MetaNetX MNXR100642.
- H2O + L-Histidinol + 2 NAD+ → 3 H+ + L-Histidine + 2 NADH in the cytosol. Histidinol dehydrogenase (EC 1.1.1.23), encoded by HisD. Rhea 20641, 20642; KEGG R01158; MetaNetX MNXR100587.